E3 ubiquitin-protein ligase LNX (gene LNX1, UniProt Q8TBB1, HMDBP09319, locus 4q12); also called Ligand of Numb-protein X 1, Numb-binding protein 1

Organism: Homo sapiens
Type: enzyme
EC: 2.3.2.27
Location: Cytoplasm
General function: Involved in protein binding
Specific function: Isoform 2 provides an endocytic scaffold for IGSF5/JAM4
Domains: PDZ (PF00595)

Associated metabolites:
Adenosine monophosphate; Pyrophosphate; Adenosine triphosphate; Phosphate

Gene Ontology:
Function: ion binding; cation binding; metal ion binding; binding; transition metal ion binding; zinc ion binding; protein binding

References:
PMID 14702039, PMID 15815621, PMID 15489334, PMID 12975309, PMID 11521506, PMID 12468544, PMID 15367597